Caption: (a) Mannich reaction. (b) The proposed biosynthetic pathway of hyoscyamine and scopolamine.
Paper: The Enzymology of Organic Transformations: A Survey of Name Reactions in Biological Systems**. Chia-I Lin, et al. Angew Chem Int Ed Engl. ;56(13):3446-3489. PMC5477795, Figure 34
Pathway figure: Mannich reaction
